# magnesium-protoporphyrin-IX 13-monomethyl ester,S-adenosyl-L-methionine:H2O oxidoreductase (hydroxylating)
KEGG reaction R06269

Equation
13(1)-Hydroxy-magnesium-protoporphyrin IX 13-monomethyl ester + S-Adenosyl-L-methionine <=> 13(1)-Oxo-magnesium-protoporphyrin IX 13-monomethyl ester + 5'-Deoxyadenosine + L-Methionine

Compounds
  S-Adenosyl-L-methionine (C00019, C15H22N6O5S)
  L-Methionine (C00073, C5H11NO2S)
  5'-Deoxyadenosine (C05198, C10H13N5O3)
  13(1)-Hydroxy-magnesium-protoporphyrin IX 13-monomethyl ester (C11829, C35H34MgN4O5)
  13(1)-Oxo-magnesium-protoporphyrin IX 13-monomethyl ester (C11830, C35H32MgN4O5)

Substrate-product pairs
  13(1)-Hydroxy-magnesium-protoporphyrin IX 13-monomethyl ester / 13(1)-Oxo-magnesium-protoporphyrin IX 13-monomethyl ester (RC01491)

Pathways
  Porphyrin metabolism (map00860)
  Metabolic pathways (map01100)
  Biosynthesis of secondary metabolites (map01110)

Enzymes
  anaerobic magnesium-protoporphyrin IX monomethyl ester cyclase (EC 1.21.98.3)

Orthologs
  anaerobic magnesium-protoporphyrin IX monomethyl ester cyclase (bchE, K04034)

Comment
  following after R06268, subsequently R06270

Cross-references
  RHEA: 49107
